Amino Acid Metabolism:Lysine degradation in an organism that the file does not name
Subsystem of OptFlux repository model iCY1106, a genome-scale metabolic model of an organism that the file does not name. It holds 9 reactions and 17 genes.

1. histone-lysine N-methyltransferase (MAL0356), EC 2.1.1.43
   s-adenosyl-l-methionine + Protein lysine => H+ + s-adenosyl-l-homocysteine + Protein N6-methyl-L-lysine  (cytoplasm)
   Genes: (MA-090-327) or (MA-334-331) or (MA-189-327) or (MA-120-330) or (MA-023-20) or (MA-297-303)

2. histone-lysine N-methyltransferase (MAL0357), EC 2.1.1.43
   s-adenosyl-l-methionine + Protein N6-methyl-L-lysine => H+ + s-adenosyl-l-homocysteine + Protein N6,N6-dimethyl-L-lysine  (cytoplasm)
   Genes: (MA-090-327) or (MA-334-331) or (MA-189-327) or (MA-120-330) or (MA-023-20) or (MA-297-303)

3. histone-lysine N-methyltransferase (MAL0358), EC 2.1.1.43
   s-adenosyl-l-methionine + Protein N6,N6-dimethyl-L-lysine => s-adenosyl-l-homocysteine + Protein N6,N6,N6-trimethyl-L-lysine  (cytoplasm)
   Genes: (MA-090-327) or (MA-334-331) or (MA-189-327) or (MA-120-330) or (MA-023-20) or (MA-297-303)

4. Hydrolases (MAL0359), EC 3.4.-.-
   2 H2O + Protein N6,N6,N6-trimethyl-L-lysine => 2 Protein + N6,N6,N6-Trimethyl-L-lysine  (cytoplasm)
   Genes: (MA-213-102 and MA-153-89 and MA-189-140) or (MA-297-283)

5. N6,N6,N6-Trimethyl-L-lysine,2-oxoglutarate:oxygen oxidoreductase (MAL0360), EC 1.14.11.8
   2-oxoglutarate + oxygen + N6,N6,N6-Trimethyl-L-lysine => CO2 + succinate + 3-Hydroxy-N6,N6,N6-trimethyl-L-lysine  (cytoplasm)
   Genes: MA-173-235

6. 3-hydroxy-6-N-trimethyllysine aldolase (MAL0361), EC 4.1.2.-
   3-Hydroxy-N6,N6,N6-trimethyl-L-lysine => glycine + 4-Trimethylammoniobutanal  (cytoplasm)

7. aldehyde dehydrogenase family 7 member A1 (MAL0362), EC 1.2.1.3
   H2O + nad+ + 4-Trimethylammoniobutanal => 2 H+ + NADH + 4-Trimethylammoniobutanoate  (cytoplasm)
   Genes: (MA-073-414) or (MA-115-3) or (MA-090-227) or (MA-173-218)

8. gamma-butyrobetaine dioxygenase (MAL0364), EC 1.14.11.1
   2-oxoglutarate + oxygen + 4-Trimethylammoniobutanoate => CO2 + succinate + carnitine  (cytoplasm)
   Genes: MA-184-469

9. aldehyde dehydrogenase family 7 member A1 (MAL0363), EC 1.2.1.3
   nad+ + H2O + 4-Trimethylammoniobutanal => NADH + 2 H+ + 4-Trimethylammoniobutanoate  (mitochondrion)
   Genes: (MA-173-218) or (MA-184-103)

Genes: MA-090-327, MA-334-331, MA-189-327, MA-120-330, MA-023-20, MA-297-303, MA-213-102, MA-153-89, MA-189-140, MA-297-283, MA-173-235, MA-073-414, MA-115-3, MA-090-227, MA-173-218, MA-184-103, MA-184-469